A biochemical reaction

## Equation
Sedoheptulose 7-phosphate <=> Demethyl-4-deoxygadusol + Orthophosphate + H2O

## Compounds
H2O (C00001, H2O)
Orthophosphate (C00009, H3PO4)
Sedoheptulose 7-phosphate (C05382, C7H15O10P)
Demethyl-4-deoxygadusol (C21281, C7H10O5)

## Substrate-product pairs
Sedoheptulose 7-phosphate / Demethyl-4-deoxygadusol (RC03414)

This reaction is D-sedoheptulose-7-phosphate phosphate-lyase (cyclizing; demethyl-4-deoxygadusol-forming).
KEGG reaction R11326

## Enzymes
demethyl-4-deoxygadusol synthase (EC 4.2.3.154)
